Pathway figure: Therapeutic targets in Nrf2-dependent protection against neonatal respiratory distress disease predicted by cDNA microarray analysis and bioinformatics tools
Paper: Potential therapeutic targets in Nrf2-dependent protection against neonatal respiratory distress disease predicted by cDNA microarray analysis and bioinformatics tools. Hye-Youn Cho, et al. Curr Opin Toxicol. 2016 Dec;1:125-133. PMC5596881, F2
Automatic matches of the figure's words to Homo sapiens gene names (unchecked): CDKN1A, E2F4, CSF2, KIF5B, MALAT1, MCM5, BIRC6, EGR1, CDCA7, SORD, NFAT5, RRM2, GSTA3, MKI67, POLA1, WAC, LCK, CD3E, CD28, CD4, RAG1, WAS, NFATC3, MAP4K1, TRAT1, MYD88, ME1, TOMM20, PGD, GLIPR1, FGFBP1, EIF4G2, BSCL2, IFT80, HEXA, IL6, TIMP1, UBC, PIR, AOX1, CBR3, CYB5A, GCLC, SLC7A11, FTL, HMOX1, PRDX1, SRXN1, HSP90AA1, HSPA8, TXNRD1, AREG, GDF15, CD14, CXCL6, CXCL3, IL1RN, PRKDC, RAD21, PRDM8, GTF2I, AGT, CEP192, FIBIN, ANGPT1, FAT3, PRSS35

Caption: Comparative microarray analysis of Nrf2+/+ and Nrf2−/− neonates followed by bioinformatics suggested downstream Nrf2 target genes bearing functional AREs in the lung undergoing saccular-to-alveolar transition and BPD-like pathogenesis. Molecules such as cell cycle dependent kinase 1a (Cdkn1a), E2F transcription factor 4 (F2f4), or colony stimulating factor 2 (Csf2) may participate in the Nrf2-ARE pathway during normal saccular-to-alveolar transition. Hyperoxia exposure to the premature lung at saccular phase with simple, poorly septated saccules causes lung injury and interrupts normal alveolar formation. Nrf2-mediated protection is predicted to be through transcriptional activation of antioxidant, cell cycle and DNA repair, and mitochondria-related metabolism. Nrf2 deficiency in saccular phase lung suppressed these cellular processes and aberrantly activated upstream molecules including transforming growth factor beta 1 (TGF-β1) and myeloid differentiation primary response gene 88 (Myd88) may drive inflammatory cell infiltration and attenuate DNA repair and cell cycle, metabolism, and morphogenesis signaling. Augmented transcriptome of T lymphocyte signaling and related acquired immunity during the saccular-to-alveolar transition Nrf2−/− neonate lung may predispose the BPD-like phenotypes. Ets family transcription factor, interleukin 7 (IL-7), or T cell receptor (Tcr) in association with nuclear factor kappa-light-chain enhancer of activated B cells (NF-kB) may play roles in the upstream of this process. Drugs or chemicals acting on redox balance (e.g., sulforaphane, Celastrol), anti-inflammation (e.g., 15-delta prostaglandin J2, Isoliquiritigenin, Pathenolide, Celastrol), or anti-cancer (e.g., Elesclomol, Pathenolide, Canertinib, Afatinib) mechanisms are suggested as pharmaceutical interventions for BPD pathogenesis.
